lipoyl amidotransferase
EC 2.3.1.200
Class: Transferases > Acyltransferases > Transferring groups other than aminoacyl groups
Systematic name: [glycine cleavage system H]-N6-lipoyl-L-lysine:[lipoyl-carrier protein]-N6-L-lysine lipoyltransferase
Also called: LipL (gene name, ambiguous)

Reaction:
* [glycine cleavage system H]-N6-lipoyl-L-lysine + a [lipoyl-carrier protein] = glycine cleavage system H + a [lipoyl-carrier protein]-N6-lipoyl-L-lysine

Reactions in KEGG:
* Lipoylprotein + Lipoyl-carrier protein E2 <=> Glycine cleavage system H + Enzyme N6-(lipoyl)lysine (R12426)

Substrates:
* [glycine cleavage system H]-N6-lipoyl-L-lysine; [lipoyl-carrier protein]

Products:
* glycine cleavage system H; [lipoyl-carrier protein]-N6-lipoyl-L-lysine

Pathways:
* Lipoic acid metabolism (map00785)
* Metabolic pathways (map01100)

Comment:
* In the bacterium Listeria monocytogenes the enzyme takes part in a pathway for scavenging of lipoic acid. The enzyme is bound to 2-oxo-acid dehydrogenases such as the pyruvate dehydrogenase complex, where it transfers the lipoyl moiety from lipoyl-[glycine cleavage system H] to the E2 subunits of the complexes.

Orthologs:
* lipoyl amidotransferase (lipL, K18821)

History:
* EC 2.3.1.200 created 2012

References:
* Christensen QH et al. A complex lipoate utilization pathway in Listeria monocytogenes. J Biol Chem 286:31447-56 (2011) PMID:21768091
